ST6GALNAC3, ST6 (alpha-N-acetyl-neuraminyl-2,3-beta-galactosyl-1,3)-N-acetylgalactosaminide alpha-2,6-sialyltransferase 3 (Macaca mulatta)

Lipid-related gene in the LIPID MAPS Proteome Database (LMP014918). Gene ID 709779. UniProt H9FSH2.

Alternate names: alpha-N-acetylgalactosaminide alpha-2,6-sialyltransferase 3;
Map Location: chromosome:1
KEGG pathways: Glycosphingolipid biosynthesis - ganglio series; Metabolic pathways
GO function: sialyltransferase activity (IEA)
GO process: glycosylceramide metabolic process (IEA); protein glycosylation (IEA)
GO component: Golgi apparatus (IEA); integral component of membrane (IEA)
Domains: Glycosyl transferase, family 29